Pathway: iron-sulfur cluster biosynthesis
Organism: Yersinia pestis (strain Pestoides F)

Class: Cofactor biosynthesis

Member: Cysteine desulfuration protein SufE, gene sufE (YPDSF_0749), UniProt A4TIP3
  Location: Cytoplasm
  Function: Participates in cysteine desulfuration mediated by SufS. Cysteine desulfuration mobilizes sulfur from L-cysteine to yield L-alanine and constitutes an essential step in sulfur metabolism for biosynthesis of a variety of sulfur-containing biomolecules. Functions as a sulfur acceptor for SufS, by mediating the direct transfer of the sulfur atom from the S-sulfanylcysteine of SufS, an intermediate product of cysteine desulfuration process.
  Evidence for the pathway: by sequence model
Member: Cysteine desulfurase, gene sufS (YPDSF_0748), UniProt A4TIP2, EC 2.8.1.7, 4.4.1.16
  (sulfur carrier)-H + L-cysteine = (sulfur carrier)-SH + L-alanine [RHEA:43892]
  L-selenocysteine + AH2 = hydrogenselenide + L-alanine + A + H(+) [RHEA:11632]
  Cofactors: pyridoxal 5'-phosphate
  Location: Cytoplasm
  Function: Cysteine desulfurases mobilize the sulfur from L-cysteine to yield L-alanine, an essential step in sulfur metabolism for biosynthesis of a variety of sulfur-containing biomolecules. Component of the suf operon, which is activated and required under specific conditions such as oxidative stress and iron limitation. Acts as a potent selenocysteine lyase in vitro, that mobilizes selenium from L-selenocysteine. Selenocysteine lyase activity is however unsure in vivo.
  Evidence for the pathway: by sequence model
